A KEGG ortholog group

Functional classification
- KEGG Orthology (KO) > Brite Hierarchies > Protein families: genetic information processing > Transcription factors
- Transcription factors > Prokaryotic type > Helix-turn-helix > LysR family

Name of this ortholog: LysR family transcriptional regulator, malonate utilization transcriptional regulator
KEGG ortholog K13928
Symbol: mdcR

Genes in model organisms
- Pseudomonas aeruginosa PAO1: PA0217

Cross-references
- COG: COG0583

References
- Hoenke S et al. Sequence of a gene cluster from Klebsiella pneumoniae encoding malonate decarboxylase and expression of the enzyme in Escherichia coli. Eur J Biochem 246:530-8 (1997) PMID:9208947
